Disease: Dilated cardiomyopathy with woolly hair, keratoderma, and tooth agenesis
KEGG disease H00893
Category: Congenital malformation

Dilated cardiomyopathy with woolly hair, keratoderma, and tooth agenesis (DCWHKTA) is a recently reported autosomal dominant phenotype of Carvajal syndrome associated with leukonychia and oligodontia.

[Genes]
- DSP (desmoplakin)

[Parent group]
- Carvajal syndrome
- Naxos disease

[Classification]
- Human diseases in ICD-11 classification > 11 Diseases of the circulatory system > Diseases of the myocardium or cardiac chambers > BC43  Cardiomyopathy

[Cross-references]
- ICD-11: BC43.6
- OMIM: 615821

[References]
- Finsterer J et al. Autosomal dominant Carvajal plus syndrome due to the novel desmoplakin mutation c.1678A >T (p.Ile560Phe). Mol Genet Metab Rep 8:1-3 (2016) doi:10.1016/j.ymgmr.2016.05.005
- Carvajal-Huerta L. Epidermolytic palmoplantar keratoderma with woolly hair and dilated cardiomyopathy. J Am Acad Dermatol 39:418-21 (1998) PMID:9738775
- Whittock NV et al. Compound heterozygosity for non-sense and mis-sense mutations in desmoplakin underlies skin fragility/woolly hair syndrome. J Invest Dermatol 118:232-8 (2002) doi:10.1046/j.0022-202x.2001.01664.x
- Al-Owain M et al. Novel homozygous mutation in DSP causing skin fragility-woolly hair syndrome: report of a large family and review of the desmoplakin-related phenotypes. Clin Genet 80:50-8 (2011) doi:10.1111/j.1399-0004.2010.01518.x
